aminotransferase
KEGG ortholog K20572
Symbol: kanD
EC: 2.6.1.-

[Reactions catalysed]
* UDP-3-ketoglucose + L-Glutamate <=> UDP-kanosamine + 2-Oxoglutarate (R06586)

[Pathways]
* Neomycin, kanamycin and gentamicin biosynthesis (map00524)
* Biosynthesis of secondary metabolites (map01110)
* Biosynthesis of nucleotide sugars (map01250)

[Cross-references]
* COG: COG0399

[References]
* Kharel MK et al. A gene cluster for biosynthesis of kanamycin from Streptomyces kanamyceticus: comparison with gentamicin biosynthetic gene cluster. Arch Biochem Biophys 429:204-14 (2004) doi:10.1016/j.abb.2004.06.009
* Park JW et al. Discovery of parallel pathways of kanamycin biosynthesis allows antibiotic manipulation. Nat Chem Biol 7:843-52 (2011) doi:10.1038/nchembio.671
